Reaction: N,N-Dimethyl-4-nitrosoaniline + 3-(4-Hydroxyphenyl)-1-propanol <-> 4-(Hydroxylamino)-N,N-dimethylaniline + 3-(4-Hydroxyphenyl)propanal (SABIO-RK)

Rhodococcus erythropolis: NDMA-dependent alcohol dehydrogenase (EC 1.1.99.36).
  3-(4-Hydroxyphenyl)-1-propanol + N,N-Dimethyl-4-nitrosoaniline => 4-(Hydroxylamino)-N,N-dimethylaniline + 3-(4-Hydroxyphenyl)propanal; rate law Allosteric feedback inhibition; pH 7, 20 °C; Vmax/Km(3-(4-Hydroxyphenyl)-1-propanol) 7000 s^-1 g^-1, Vmax 4.5e-05 mol s^-1 g^-1, Ki(3-(4-Hydroxyphenyl)-1-propanol) 0.00092 M, Km(3-(4-Hydroxyphenyl)-1-propanol) 1.9e-06 M, concentration(3-(4-Hydroxyphenyl)-1-propanol) 1e-06 to 0.2 M, concentration(N,N-Dimethyl-4-nitrosoaniline) 2.8e-05 M